Organism: Rickettsia felis (strain ATCC VR-1525 / URRWXCal2) (Rickettsia azadi)

Sub-pathway: L-seryl-tRNA(Sec) from L-serine and tRNA(Sec)
Step 1 of 1: Serine--tRNA ligase, gene serS (RF_1249), UniProt Q4UK35, EC 6.1.1.11
  tRNA(Ser) + L-serine + ATP = L-seryl-tRNA(Ser) + AMP + diphosphate + H(+) [RHEA:12292]
  tRNA(Sec) + L-serine + ATP = L-seryl-tRNA(Sec) + AMP + diphosphate + H(+) [RHEA:42580]
  Location: Cytoplasm
  Evidence for the pathway: by sequence model

Pathway: selenocysteinyl-tRNA(Sec) biosynthesis (aminoacyl-trna biosynthesis) in Rickettsia felis (strain ATCC VR-1525 / URRWXCal2) (Rickettsia azadi).
